# apigenin,[reduced NADPH---hemoprotein reductase]:oxygen oxidoreductase (3'-hydroxylating)
KEGG reaction R06537

## Equation
Apigenin + [Reduced NADPH---hemoprotein reductase] + Oxygen <=> Luteolin + [Oxidized NADPH---hemoprotein reductase] + H2O

## Compounds
- H2O (C00001, H2O)
- Oxygen (C00007, O2)
- Apigenin (C01477, C15H10O5)
- Luteolin (C01514, C15H10O6)
- [Reduced NADPH---hemoprotein reductase] (C03024)
- [Oxidized NADPH---hemoprotein reductase] (C03161)

## Substrate-product pairs
- NADPH / NADP+ (RC00001)
- Apigenin / Luteolin (RC00046)

## Pathways
- Flavonoid biosynthesis (map00941)
- Flavone and flavonol biosynthesis (map00944)
- Metabolic pathways (map01100)
- Biosynthesis of secondary metabolites (map01110)

## Enzymes
- flavanoid 3',5'-hydroxylase (EC 1.14.14.81)
- flavonoid 3'-monooxygenase (EC 1.14.14.82)

## Orthologs
- flavonoid 3'-monooxygenase (CYP75B1, K05280): Arabidopsis TT7
- flavonoid 3',5'-hydroxylase (CYP75A, K13083)

## Comment
- flavonoid 3'-hydroxylase
